Organism: Mus musculus

Ligands in cell-cell communication lists:
- Spp1 (Osteopontin): listed by Baccin 2020, CellChatDB v2, LIANA mouse consensus; SPP1 signalling; secreted signaling; ecm ligand; curators' verdict: correct; PMID 21907263, 16988024
- Tnc (Tenascin): listed by Baccin 2020, CellChatDB v2, LIANA mouse consensus; TENASCIN signalling; ecm-receptor; KEGG: mmu04512; ecm ligand; curators' verdict: correct; PMID 16988024
- Col1a1 (Collagen alpha-1(I) chain): listed by CellChatDB v2, LIANA mouse consensus; COLLAGEN signalling; ecm-receptor; KEGG: mmu04512
- Col1a2 (Collagen alpha-2(I) chain): listed by CellChatDB v2, LIANA mouse consensus; COLLAGEN signalling; ecm-receptor; KEGG: mmu04512
- Col2a1 (Collagen alpha-1(II) chain): listed by CellChatDB v2, LIANA mouse consensus; COLLAGEN signalling; ecm-receptor; KEGG: mmu04512
- Col4a1 (Collagen alpha-1(IV) chain): listed by CellChatDB v2, LIANA mouse consensus; COLLAGEN signalling; ecm-receptor; KEGG: mmu04512
- Col4a2 (Collagen alpha-2(IV) chain): listed by CellChatDB v2, LIANA mouse consensus; COLLAGEN signalling; ecm-receptor; KEGG: mmu04512
- Col4a3 (Collagen alpha-3(IV) chain): listed by CellChatDB v2, LIANA mouse consensus; COLLAGEN signalling; ecm-receptor; KEGG: mmu04512
- Col4a4 (Collagen alpha-4(IV) chain): listed by CellChatDB v2, LIANA mouse consensus; COLLAGEN signalling; ecm-receptor; KEGG: mmu04512
- Col4a5 (Collagen alpha-5(IV) chain): listed by CellChatDB v2, LIANA mouse consensus; COLLAGEN signalling; ecm-receptor; KEGG: mmu04512
- Col4a6: listed by CellChatDB v2, LIANA mouse consensus; COLLAGEN signalling; ecm-receptor; KEGG: mmu04512
- Col6a1 (Collagen alpha-1(VI) chain): listed by CellChatDB v2, LIANA mouse consensus; COLLAGEN signalling; ecm-receptor; KEGG: mmu04512
- Col6a2 (Collagen alpha-2(VI) chain): listed by CellChatDB v2, LIANA mouse consensus; COLLAGEN signalling; ecm-receptor; KEGG: mmu04512
- Col6a3: listed by CellChatDB v2, LIANA mouse consensus; COLLAGEN signalling; ecm-receptor; KEGG: mmu04512
- Col6a5 (Collagen alpha-5(VI) chain): listed by CellChatDB v2, LIANA mouse consensus; COLLAGEN signalling; ecm-receptor; KEGG: mmu04512
- Col6a6 (Collagen alpha-6(VI) chain): listed by CellChatDB v2, LIANA mouse consensus; COLLAGEN signalling; ecm-receptor; KEGG: mmu04512
- Col9a1 (Collagen alpha-1(IX) chain): listed by CellChatDB v2, LIANA mouse consensus; COLLAGEN signalling; ecm-receptor; KEGG: mmu04512
- Col9a2 (Collagen alpha-2(IX) chain): listed by CellChatDB v2, LIANA mouse consensus; COLLAGEN signalling; ecm-receptor; KEGG: mmu04512
- Col9a3: listed by CellChatDB v2, LIANA mouse consensus; COLLAGEN signalling; ecm-receptor; KEGG: mmu04512
- Lama1 (Laminin subunit alpha-1): listed by CellChatDB v2, LIANA mouse consensus; LAMININ signalling; ecm-receptor; KEGG: mmu04512
- Lama2 (Laminin subunit alpha-2): listed by CellChatDB v2, LIANA mouse consensus; LAMININ signalling; ecm-receptor; KEGG: mmu04512
- Lama3 (Laminin subunit alpha-3): listed by CellChatDB v2, LIANA mouse consensus; LAMININ signalling; ecm-receptor; KEGG: mmu04512
- Lama4 (Laminin subunit alpha-4): listed by CellChatDB v2, LIANA mouse consensus; LAMININ signalling; ecm-receptor; KEGG: mmu04512
- Lama5 (Laminin subunit alpha-5): listed by CellChatDB v2, LIANA mouse consensus; LAMININ signalling; ecm-receptor; KEGG: mmu04512
- Lamb1 (Laminin subunit beta-1): listed by CellChatDB v2, LIANA mouse consensus; LAMININ signalling; ecm-receptor; KEGG: mmu04512
- Lamb2 (Laminin subunit beta-2): listed by CellChatDB v2, LIANA mouse consensus; LAMININ signalling; ecm-receptor; KEGG: mmu04512
- Lamb3 (Laminin subunit beta-3): listed by CellChatDB v2, LIANA mouse consensus; LAMININ signalling; ecm-receptor; KEGG: mmu04512
- Lamc1 (Laminin subunit gamma-1): listed by CellChatDB v2, LIANA mouse consensus; LAMININ signalling; ecm-receptor; KEGG: mmu04512
- Lamc2 (Laminin subunit gamma-2): listed by CellChatDB v2, LIANA mouse consensus; LAMININ signalling; ecm-receptor; KEGG: mmu04512
- Lamc3 (Laminin subunit gamma-3): listed by CellChatDB v2, LIANA mouse consensus; LAMININ signalling; ecm-receptor; KEGG: mmu04512
- Tnn (Tenascin-N): listed by CellChatDB v2, LIANA mouse consensus; TENASCIN signalling; ecm-receptor; KEGG: mmu04512
- Tnr (Tenascin-R): listed by CellChatDB v2, LIANA mouse consensus; TENASCIN signalling; ecm-receptor; KEGG: mmu04512
- Tnxb: listed by CellChatDB v2, LIANA mouse consensus; TENASCIN signalling; ecm-receptor; KEGG: mmu04512
- Vcam1 (Vascular cell adhesion protein 1): listed by Baccin 2020, LIANA mouse consensus; membrane ligand; curators' verdict: correct; PMID 16988024
- Col6a4 (Collagen alpha-4(VI) chain): listed by CellChatDB v2; COLLAGEN signalling; ecm-receptor; KEGG: mmu04512
- Vegfc|Vegfd: listed by Baccin 2020; secreted ligand; curators' verdict: correct; PMID 16988024

Receptor: Itga9+Itgb1